MNXR150627: 4-amino-4-deoxy-alpha-L-arabinopyranosyl ditrans,octacis-undecaprenyl phosphate:lipid IVA 4-amino-4-deoxy-beta-L-arabinopyranosyltransferase

Reaction: 4-amino-4-deoxy-alpha-L-arabinopyranosyl di-trans,octa-cis-undecaprenyl phosphate (MNXM1365325) + lipid IVA (E. coli) (MNXM731760) = di-trans,octa-cis-undecaprenyl phosphate (MNXM1372532) + lipid IIA (MNXM727330)
Mass and charge balanced.
Compounds:
- 4-amino-4-deoxy-alpha-L-arabinopyranosyl di-trans,octa-cis-undecaprenyl phosphate (MNXM1365325; chebi:60463), C60H100NO7P, charge 0, SMILES CC(C)=CCC/C(C)=C/CC/C(C)=C/CC/C(C)=C\CC/C(C)=C\CC/C(C)=C\CC/C(C)=C\CC/C(C)=C\CC/C(C)=C\CC/C(C)=C\CC/C(C)=C\COP(=O)([O-])O[C@@H]1OC[C@H]([NH3+])[C@H](O)[C@H]1O
- lipid IVA (E. coli) (MNXM731760; chebi:58603), C68H126N2O23P2, charge -4, SMILES CCCCCCCCCCC[C@@H](O)CC(=O)N[C@H]1[C@H](OC[C@H]2O[C@H](OP(=O)([O-])[O-])[C@H](NC(=O)C[C@H](O)CCCCCCCCCCC)[C@@H](OC(=O)C[C@H](O)CCCCCCCCCCC)[C@@H]2O)O[C@H](CO)[C@@H](OP(=O)([O-])[O-])[C@@H]1OC(=O)C[C@H](O)CCCCCCCCCCC
- di-trans,octa-cis-undecaprenyl phosphate (MNXM1372532; chebi:60392), C55H89O4P, charge -2, SMILES CC(C)=CCC/C(C)=C/CC/C(C)=C/CC/C(C)=C\CC/C(C)=C\CC/C(C)=C\CC/C(C)=C\CC/C(C)=C\CC/C(C)=C\CC/C(C)=C\CC/C(C)=C\COP(=O)([O-])[O-]
- lipid IIA (MNXM727330; metacycM:CPD-13350), C73H137N3O26P2, charge -2, SMILES CCCCCCCCCCC[C@@H](O)CC(=O)N[C@H]1[C@H](OC[C@H]2O[C@H](OP(=O)([O-])[O-])[C@H](NC(=O)C[C@H](O)CCCCCCCCCCC)[C@@H](OC(=O)C[C@H](O)CCCCCCCCCCC)[C@@H]2O)O[C@H](CO)[C@@H](OP(=O)([O-])O[C@H]2OC[C@H]([NH3+])[C@H](O)[C@H]2O)[C@@H]1OC(=O)C[C@H](O)CCCCCCCCCCC
EC numbers: 2.4.2.43 (lipid IVA 4-amino-4-deoxy-L-arabinosyltransferase)

The same reaction in each source database:
- MetaCyc RXN-12366: 4-amino-4-deoxy-alpha-L-arabinopyranosyl ditrans,octacis-undecaprenyl phosphate + lipid IVA (E. coli) => lipid IIA + di-trans,octa-cis-undecaprenyl phosphate
- ModelSEED rxn16615 (4-amino-4-deoxy-alpha-L-arabinopyranosyl ditrans,octacis-undecaprenyl phosphate:lipid IVA 4-amino-4-deoxy-beta-L-arabinopyranosyltransferase; 4-amino-4-deoxy-L-arabinose lipid A transferase; 4-amino-4-deoxy-alpha-L-2-aminoarabinopyranosyl ditrans,octacis-undecaprenyl phosphate:lipid IVA L-2-aminoarabinopyranosyltransferase; R09773; lipid IVA 4-amino-4-deoxy-L-arabinosyltransferase; polymyxin resistance protein PmrK, arnT (gene name); undecaprenyl phosphate-alpha-L-Ara4N transferase): Lipid IV(A) + Undecaprenyl phosphate alpha-L-Ara4N = di-trans,poly-cis-Undecaprenyl phosphate + Lipid IIA
- ModelSEED rxn22826 (undecaprenyl phosphate-alpha-L-Ara4N transferase; 4-amino-4-deoxy-L-arabinose lipid A transferase; 4-amino-4-deoxy-alpha-L-2-aminoarabinopyranosyl ditrans,octacis-undecaprenyl phosphate:lipid IVA L-2-aminoarabinopyranosyltransferase; 4-amino-4-deoxy-alpha-L-arabinopyranosyl ditrans,octacis-undecaprenyl phosphate:lipid IVA 4-amino-4-deoxy-beta-L-arabinopyranosyltransferase; RXN-12366.p; lipid IVA 4-amino-4-deoxy-L-arabinosyltransferase; polymyxin resistance protein PmrK, arnT (gene name)): Lipid IV(A) + Undecaprenyl phosphate alpha-L-Ara4N = di-trans,poly-cis-Undecaprenyl phosphate + Lipid IIA
